cggR-gapA-pgk-tpiA-pgm-eno
Bacillus subtilis 168, DBTBS 4.1

Genes; Synonyms; Direction; Genome position; function, COG ID and conserved groups, where given
cggR; yvbQ; -; 3482752..3483774; COG2390K
gapA; gap; -; 3481698..3482705; COG0057G; gapA-BAC-1 gapA-MYC-1 gapA-BAC-1 gapA-MYC-1 gapA-MYC-2 stu1788-STA stu1788-STR
pgk; gerG; -; 3480197..3481381; COG0126G; pgk-BAC pgk-CLO pgk-LAB pgk-STA
tpiA; tim; -; 3479405..3480166; COG0149G; tpi-BAC tpi-LAB tpi-STA tpi-STR
pgm; -; 3477877..3479412; COG0696G; x0574-STR
eno; -; 3476555..3477847; COG0148G; eno-BAC eno-MYC eno-STA eno-STR
Operon evidence: Northern blotting (7.4 kb transcript)
Reference: Ludwig H, et al. (2001), Genbank L29475
Comments: The readthrough terminator downstream of gapA leads to a 2.2 kb cggR-gapA transcript and a 6.2 kb gapA-pgk-tpiA-pgm-eno transcript. The internal promoters in front of gapA and pgk lead to a 1.2 kb monocistronic gapA transcript and a 4.8 kb pgk-tpiA-pgm-eno transcript.
Binding factor
Regulation; Location; Absolute position; Binding seq.(cis-element); Experimental evidence
CggR; Negative; +27:+72; 3483799..3483844; CTATGACGGGACGTTTTTTGTCATAGCGGGACATATAATGTCCAGC
Kodama T, et al. (2000): PE RG Doan T, et al. (2003): DB FT
SigA; Promoter; -42:+14; 3483857..3483912; CTTAACAGTTGAATAAACAATTCCACCCTGTTAAAATAATTAAAGAAAGCAGAAAT
Ludwig H, et al. (2001): PE
SigA; Promoter; -49:+9; 3481628..3481685; AAAGGACCTGACTTGGTTCTTTCGAATAGAAGCGCTATAATGAAAGCGGACAAGGGAA
Ludwig H, et al. (2001): PE
Terminator sequence; Absolute position; Position from stop codon; Free energy [kcal/mol]
Downstream of
AAAGACCGCCGGGATTTTCTCTCGGCGGCTTTTTTATGCTTTCA >>>>>>>>> <<<<<<<<<
eno
GACAAGGGAAGGGGACGGACTCCCTTTCCCTTTTTCCATGAAGAC >>>>>>>>>> <<<<<<<<<<
gapA
